Plxna2 (MGI:MGI:107684)
GO-CAM causal activity model. Organism: Mus musculus.

Annotated activities:
- Plxna2 acts causally upstream of or within centrosome localization [mutant phenotype: PMID 18327254]
- Plxna2 acts causally upstream of or within cerebellar granule cell precursor tangential migration [mutant phenotype: PMID 18327254]
- Plxna2 acts causally upstream of or within cell surface receptor signaling pathway [direct assay: PMID 18327254]
- Plxna2 has semaphorin receptor activity [genetic interaction: PMID 18327254]